SCIN (Homo sapiens): relations recorded in Comparative Toxicogenomics Database
Gene-to-gene relations here were derived automatically, often by joining two papers through a shared chemical. They need not mean that one gene acts on the other.

SCIN has its expression controlled by NOG [PMID 27188386]; PIK3CA [PMID 20453058].
SCIN has its state changed by ABCC1 [PMID 12018890, 23052202, 26598702]; AQP9 [PMID 15336539, 16968895, 19100828, 23563754, 25953102, 26598702]; CSF3 [PMID 22940758, 26598702]; SLC2A1 [PMID 17064664, 26598702].
SCIN is affected by 17beta-estradiol [PMID 20660070]; 2,4,6-tribromophenol [PMID 31675489]; 3,3',5,5'-tetrabromobisphenol A [PMID 31675489]; Arsenic Trioxide [PMID 26598702]; CGP 52608 [PMID 28238834]; Copper [PMID 20971185]; S-(1,2-dichlorovinyl)-L-cysteine [PMID 33725128, 35811015]; aflatoxin [PMID 34561900]; aflatoxin B1 [PMID 27153756]; aristolochic acid A [PMID 33212167]; benzo[a]pyrene [PMID 27901495]; bis(2-ethylhexyl) phthalate [PMID 31163220]; bisphenol A [PMID 31601247, 31675489]; butanal [PMID 26079696]; decabromodiphenyl ether [PMID 31675489]; dorsomorphin [PMID 27188386]; ethanol [PMID 31059573]; ethyl methanesulfonate [PMID 23649840]; ivermectin [PMID 32959892]; lipopolysaccharide [PMID 35811015]; mercury dibromide [PMID 26272509, 27188386]; methyl methanesulfonate [PMID 23649840]; methylisothiazolinone [PMID 31629900]; nickel atom [PMID 25583101]; phenylmercury acetate [PMID 26272509, 27188386].
SCIN is affected by polychlorobiphenyl [PMID 21334430]; progesterone [PMID 20660070]; silicon dioxide [PMID 25895662]; sodium arsenite [PMID 34032870]; trichostatin A [PMID 24935251, 28542535]; valproic acid [PMID 23179753, 24935251, 25192806, 25979313, 26272509, 27188386 and 2 more].
SCIN is in a complex with RORA.